A compound

Pathways:
Carbohydrate digestion and absorption (map04973)

Name of this compound: Gum arabic
KEGG compound C08822

Cross-references:
CAS: 9000-01-5
PubChem: 11015
J-GLOBAL: J2.523.247J J203.711D
